# beta-Limit dextrin
KEGG compound C02762

Properties:
Formula: (C12H20O10)n

Cross-references:
PubChem: 5718
ChEBI: 28560
